Dolichol phosphate-mannose biosynthesis regulatory protein (DPM2) (Dolichol phosphate-mannose biosynthesis regulatory protein, DPM2, UniProt O94777)

Organism: Homo sapiens

Function
Regulates the biosynthesis of dolichol phosphate-mannose. Essential for the ER localization and stable expression of DPM1.

Reactions it takes part in
Tumor necrosis factor receptor superfamily member 16 (NGFR) + Beta-nerve growth factor + Kallikrein-2 (KLK2) + Dolichol phosphate-mannose biosynthesis regulatory protein (DPM2) => [NGF-NGFR complex:DPM2-KLK2-NGF complex:Tumor necrosis factor receptor superfamily member 16 (NGFR):1-phosphatidylinositol 4,5-bisphosphate phosphodiesterase gamma-1 (PLCG1):Lysophosphatidic acid receptor 4]
DPM2-KLK2-NGF-NGFR complex + Tumor necrosis factor receptor superfamily member 16 (NGFR) + 1-phosphatidylinositol 4,5-bisphosphate phosphodiesterase gamma-1 (PLCG1) + Lysophosphatidic acid receptor 4 => [DPM2-KLK2-NGF-NGFR complex:Dolichol phosphate-mannose biosynthesis regulatory protein (DPM2):Kallikrein-2 (KLK2):Beta-nerve growth factor:Tumor necrosis factor receptor superfamily member 16 (NGFR):1-phosphatidylinositol 4,5-bisphosphate phosphodiesterase gamma-1 (PLCG1):Lysophosphatidic acid receptor 4]
[DPM2-KLK2-NGF-NGFR complex:Dolichol phosphate-mannose biosynthesis regulatory protein (DPM2):Kallikrein-2 (KLK2):Beta-nerve growth factor:Tumor necrosis factor receptor superfamily member 16 (NGFR):1-phosphatidylinositol 4,5-bisphosphate phosphodiesterase gamma-1 (PLCG1):Lysophosphatidic acid receptor 4] + Water => PIP2